L-tyrosine biosynthesis
Source: HumanCyc, through Pathway Commons. Organism: Homo sapiens.
Genes (1): PAH
Small molecules (3): (6R)-5,6,7,8-tetrahydrobiopterin; L-phenylalanine zwitterion; L-tyrosine zwitterion
The pairs below are inferred automatically from reactions and complexes. Any citations are for those, not for the pair itself.

Relations between its molecules:
- L-phenylalanine zwitterion affects PAH [PMID 3298976, 12603331].
- (6R)-5,6,7,8-tetrahydrobiopterin is consumed under control of PAH [PMID 3298976].
- L-phenylalanine zwitterion is consumed under control of PAH [PMID 3298976, 8889590, 9642259, 21555948].
- (6R)-5,6,7,8-tetrahydrobiopterin is used to produce L-tyrosine zwitterion.
- L-phenylalanine zwitterion is used to produce L-tyrosine zwitterion [PMID 8889590, 9642259].
- PAH controls production of L-tyrosine zwitterion [PMID 3298976, 8889590, 9642259].
- (6R)-5,6,7,8-tetrahydrobiopterin reacts with L-phenylalanine zwitterion.